Participants:
- sn-glycero-3-phosphoethanolamine [2-ammonioethyl (2R)-2,3-dihydroxypropyl phosphate zwitterion]: CHEBI:143890; formula C5H14NO6P, charge 0; SMILES [NH3+]CCOP(=O)([O-])OC[C@H](O)CO
- an acyl-CoA [acyl-CoA(4−)]: CHEBI:58342; formula C22H31N7O17P3SR, charge -4; SMILES [1*]C(=O)SCCNC(=O)CCNC(=O)[C@H](O)C(C)(C)COP(=O)([O-])OP(=O)([O-])OC[C@H]1O[C@@H](n2cnc3c(N)ncnc32)[C@H](O)[C@@H]1OP(=O)([O-])[O-]
- a 2-acyl-sn-glycero-3-phosphoethanolamine [2-acyl-sn-glycero-3-phosphoethanolamine zwitterion]: CHEBI:65213; formula C6H13NO7PR, charge 0; SMILES *C(=O)O[C@H](CO)COP(=O)([O-])OCC[NH3+]
- CoA [coenzyme A(4−)]: CHEBI:57287; formula C21H32N7O16P3S, charge -4; SMILES CC(C)(COP(=O)([O-])OP(=O)([O-])OC[C@H]1O[C@@H](n2cnc3c(N)ncnc32)[C@H](O)[C@@H]1OP(=O)([O-])[O-])[C@@H](O)C(=O)NCCC(=O)NCCS
Reaction SMILES (left to right): [NH3+]CCOP(=O)([O-])OC[C@H](O)CO.[1*]C(=O)SCCNC(=O)CCNC(=O)[C@H](O)C(C)(C)COP(=O)([O-])OP(=O)([O-])OC[C@H]1O[C@@H](N2C=NC3=C2N=CN=C3N)[C@H](O)[C@@H]1OP(=O)([O-])[O-]>>*C(=O)O[C@H](CO)COP(=O)([O-])OCC[NH3+].CC(C)(COP(=O)([O-])OP(=O)([O-])OC[C@H]1O[C@@H](N2C=NC3=C2N=CN=C3N)[C@H](O)[C@@H]1OP(=O)([O-])[O-])[C@@H](O)C(=O)NCCC(=O)NCCS
Status: preliminary, chemically balanced.

These participants make up RHEA:78111: sn-glycero-3-phosphoethanolamine + an acyl-CoA = a 2-acyl-sn-glycero-3-phosphoethanolamine + CoA
Specific form of: sn-glycero-3-phosphoethanolamine + an acyl-CoA = a monoacyl-sn-glycero-3-phosphoethanolamine + CoA (RHEA:62108)
